Ooep (MGI:MGI:1915218)
Organism: Mus musculus
Type: Gene Ontology causal activity model

Annotated activities:
- Ooep has RNA binding [direct assay: PMID 18191828]
- Ooep acts causally upstream of or within establishment or maintenance of apical/basal cell polarity [direct assay: PMID 18191828]
- Ooep acts causally upstream of or within protein-containing complex assembly [mutant phenotype: PMID 18804437]
- Ooep acts causally upstream of or within embryonic pattern specification [direct assay: PMID 18191828]
- Ooep acts causally upstream of or within in utero embryonic development [mutant phenotype: PMID 18804437]
- Ooep acts causally upstream of or within protein phosphorylation [direct assay: PMID 18191828]
- Ooep acts causally upstream of or within embryo implantation [mutant phenotype: PMID 18804437]
- Ooep acts causally upstream of or within fertilization [mutant phenotype: PMID 18804437]
- Ooep has protein binding; input Tle6 [physical interaction: PMID 18804437]
- Ooep has protein binding; input Nlrp5 [physical interaction: PMID 18804437]
- Ooep has protein binding; input Nlrp9b [physical interaction: PMID 32413845]
Other statements:
- Ooep (located in apical part of cell) [direct assay: PMID 18191828]
- Ooep (located in cell cortex (part of animal zygote)) [direct assay: PMID 18191828]
- Ooep (located in cell cortex) [direct assay: PMID 18804437]
- Ooep (part of protein-containing complex) [direct assay: PMID 18804437]